MNXR159937: O-antigen group O:40 polymerase yielding a short O antigen length (15 repeat units)

Reaction: Periplasmic O antigen group O:40 polysaccharide with a short chain length (15 repeat units) (MNXM1092332) + 4 undecaprenyl diphosphate (MNXM1364680) = 5 Periplasmic O antigen group O:40 repeat unit on undecaprenyl diphosphate carrier (MNXM1094365)
Not balanced or not checked.
Compounds:
- Periplasmic O antigen group O:40 polysaccharide with a short chain length (15 repeat units) (MNXM1092332; biggM:OA40_ST)
- undecaprenyl diphosphate (MNXM1364680; chebi:53042), C55H92O7P2, charge 0, SMILES CC(C)=CCCC(C)=CCCC(C)=CCCC(C)=CCCC(C)=CCCC(C)=CCCC(C)=CCCC(C)=CCCC(C)=CCCC(C)=CCCC(C)=CCOP(=O)(O)OP(=O)(O)O
- Periplasmic O antigen group O:40 repeat unit on undecaprenyl diphosphate carrier (MNXM1094365; biggM:udcdpgalnac_b1_3_glc_b1_4_man_b1_2_glcnac_a1_3_galnac)

The same reaction in each source database:
- BiGG OA40PST (O-antigen group O:40 polymerase yielding a short O antigen length (15 repeat units)): 4 Undecaprenyl diphosphate + Periplasmic O antigen group O:40 polysaccharide with a short chain length (15 repeat units) = 5 Periplasmic O antigen group O:40 repeat unit on undecaprenyl diphosphate carrier
